Kinase: Stk17b (serine/threonine kinase 17b (apoptosis-inducing))
Organism: Mus musculus
Source: PhosphoSitePlus kinase-substrate dataset
Notation: residue and position, then seven residues on each side, with modifiable residues in lower case

Substrates (2):
- Stk17b (serine/threonine kinase 17b (apoptosis-inducing)): S12 RFDCRsVsGLLTTTP (in vitro); S351 PEDGsLVsKRFRFDD (in vitro); S362 RFDDSLPsPHELVPD (in vitro); S328 SEEKTSKsSCNGsCG (in vitro); S348 ENIPEDGsLVsKRFR (in vitro); S333 SKsSCNGsCGAREDK (in vitro); S10 RRRFDCRsVsGLLTT (in vitro)
- Stat5a (signal transducer and activator of transcription 5A): S779 DsLDARLsPPAGLFT (in vitro, human kinase)
